Protein: TRPV3 (transient receptor potential cation channel subfamily V member 3)
Species: Homo sapiens
Database: PhosphoSitePlus regulatory sites
Protein type: Channel, cation; Membrane protein, integral; Membrane protein, multi-pass
UniProt: Q8NET8

Modified sites with a known effect (1):
- T264 phosphorylation: EGFYFGEtPLALAAC | domain Ank | function: activity, induced | note: modulation of TRPV3  channel activity | PMID 29084846
